Pathway figure: Local delivery of FTY720 induces neutrophil activation through chemokine signaling in an oronasal fistula model
Paper: Local delivery of FTY720 induces neutrophil activation through chemokine signaling in an oronasal fistula model. AM Amanso, et al. Regen Eng Transl Med. 2021;7(2):160-174. PMC8549964, F3
Text mining of the figure suggests these Homo sapiens genes: CCL2, CCL7, PF4, CSF1, TNFSF14, INHBA, CCR2, CCR5, CXCR3, CSF2RB, CSF3R, IL11RA, TNFRSF14, ACVR1B, ARRB2, JAK2, JAK3, SRC, ITK, VAV1, RHOA, STAT2, PIK3CD, PIK3R5, ROCK1, ROCK2, IKBKB, RAC1, ACTB, NCF2, NCF4

Caption: FTY720 induces chemokine signaling and leukocyte migration during wound healing after palatal injury. Representative graph of the immune system pathways induced by FTY720 delivery at wounded palate. Pathway analysis RNA sequencing from palate mucosa treated immediately after injury with or without FTY720 scaffolds revealed that FTY720 delivery activated the following pathways: map04062-Chemokine signaling pathway, map04060-Cytokine-cytokine receptor interaction, and map04670-Leukocyte transendothelial migration. In the graph, the genes annotated in the orange box indicate that they were upregulated by FTY720 treatment
